Reactions recorded in HMDB (Homo sapiens)

2-(2,4-dihydroxyphenyl)-7-hydroxy-3-{[3-methyl-3-(4-methylpent-3-en-1-yl)oxiran-2-yl]methyl}-8-(3-methylbut-2-en-1-yl)-4H-chromen-4-one = 3,4,5-trihydroxy-6-[5-hydroxy-2-(7-hydroxy-3-{[3-methyl-3-(4-methylpent-3-en-1-yl)oxiran-2-yl]methyl}-8-(3-methylbut-2-en-1-yl)-4-oxo-4H-chromen-2-yl)phenoxy]oxane-2-carboxylic acid
2-(2,4-dihydroxyphenyl)-7-hydroxy-3-{[3-methyl-3-(4-methylpent-3-en-1-yl)oxiran-2-yl]methyl}-8-(3-methylbut-2-en-1-yl)-4H-chromen-4-one = 6-{[2-(2,4-dihydroxyphenyl)-3-{[3-methyl-3-(4-methylpent-3-en-1-yl)oxiran-2-yl]methyl}-8-(3-methylbut-2-en-1-yl)-4-oxo-4H-chromen-7-yl]oxy}-3,4,5-trihydroxyoxane-2-carboxylic acid
2-(2,4-dihydroxyphenyl)-3-[5-(3,3-dimethyloxiran-2-yl)-3-methylpent-2-en-1-yl]-7-hydroxy-8-(3-methylbut-2-en-1-yl)-4H-chromen-4-one = 6-(4-{3-[5-(3,3-dimethyloxiran-2-yl)-3-methylpent-2-en-1-yl]-7-hydroxy-8-(3-methylbut-2-en-1-yl)-4-oxo-4H-chromen-2-yl}-3-hydroxyphenoxy)-3,4,5-trihydroxyoxane-2-carboxylic acid
2-(2,4-dihydroxyphenyl)-3-[5-(3,3-dimethyloxiran-2-yl)-3-methylpent-2-en-1-yl]-7-hydroxy-8-(3-methylbut-2-en-1-yl)-4H-chromen-4-one = 6-(2-{3-[5-(3,3-dimethyloxiran-2-yl)-3-methylpent-2-en-1-yl]-7-hydroxy-8-(3-methylbut-2-en-1-yl)-4-oxo-4H-chromen-2-yl}-5-hydroxyphenoxy)-3,4,5-trihydroxyoxane-2-carboxylic acid
2-(2,4-dihydroxyphenyl)-3-[5-(3,3-dimethyloxiran-2-yl)-3-methylpent-2-en-1-yl]-7-hydroxy-8-(3-methylbut-2-en-1-yl)-4H-chromen-4-one = 6-{[2-(2,4-dihydroxyphenyl)-3-[5-(3,3-dimethyloxiran-2-yl)-3-methylpent-2-en-1-yl]-8-(3-methylbut-2-en-1-yl)-4-oxo-4H-chromen-7-yl]oxy}-3,4,5-trihydroxyoxane-2-carboxylic acid
3-(3,7-dimethylocta-2,6-dien-1-yl)-7-hydroxy-8-(3-methylbut-2-en-1-yl)-2-(2,4,5-trihydroxyphenyl)-4H-chromen-4-one = 6-{5-[3-(3,7-dimethylocta-2,6-dien-1-yl)-7-hydroxy-8-(3-methylbut-2-en-1-yl)-4-oxo-4H-chromen-2-yl]-2,4-dihydroxyphenoxy}-3,4,5-trihydroxyoxane-2-carboxylic acid
3-(3,7-dimethylocta-2,6-dien-1-yl)-7-hydroxy-8-(3-methylbut-2-en-1-yl)-2-(2,4,5-trihydroxyphenyl)-4H-chromen-4-one = 6-{4-[3-(3,7-dimethylocta-2,6-dien-1-yl)-7-hydroxy-8-(3-methylbut-2-en-1-yl)-4-oxo-4H-chromen-2-yl]-2,5-dihydroxyphenoxy}-3,4,5-trihydroxyoxane-2-carboxylic acid
3-(3,7-dimethylocta-2,6-dien-1-yl)-7-hydroxy-8-(3-methylbut-2-en-1-yl)-2-(2,4,5-trihydroxyphenyl)-4H-chromen-4-one = 6-{2-[3-(3,7-dimethylocta-2,6-dien-1-yl)-7-hydroxy-8-(3-methylbut-2-en-1-yl)-4-oxo-4H-chromen-2-yl]-4,5-dihydroxyphenoxy}-3,4,5-trihydroxyoxane-2-carboxylic acid
3-(3,7-dimethylocta-2,6-dien-1-yl)-7-hydroxy-8-(3-methylbut-2-en-1-yl)-2-(2,4,5-trihydroxyphenyl)-4H-chromen-4-one = 6-{[3-(3,7-dimethylocta-2,6-dien-1-yl)-8-(3-methylbut-2-en-1-yl)-4-oxo-2-(2,4,5-trihydroxyphenyl)-4H-chromen-7-yl]oxy}-3,4,5-trihydroxyoxane-2-carboxylic acid
3-(3,7-dimethylocta-2,6-dien-1-yl)-7-hydroxy-8-(3-methylbut-2-en-1-yl)-2-(2,4,5-trihydroxyphenyl)-4H-chromen-4-one = 2-(2,4-dihydroxy-5-methoxyphenyl)-3-(3,7-dimethylocta-2,6-dien-1-yl)-7-hydroxy-8-(3-methylbut-2-en-1-yl)-4H-chromen-4-one
2-(2,4-dihydroxyphenyl)-3-(3,7-dimethylocta-2,6-dien-1-yl)-5,7-dihydroxy-6-(4-hydroxy-3-methylbut-2-en-1-yl)-4H-chromen-4-one = 6-{4-[3-(3,7-dimethylocta-2,6-dien-1-yl)-5,7-dihydroxy-6-(4-hydroxy-3-methylbut-2-en-1-yl)-4-oxo-4H-chromen-2-yl]-3-hydroxyphenoxy}-3,4,5-trihydroxyoxane-2-carboxylic acid
2-(2,4-dihydroxyphenyl)-3-(3,7-dimethylocta-2,6-dien-1-yl)-5,7-dihydroxy-6-(4-hydroxy-3-methylbut-2-en-1-yl)-4H-chromen-4-one = 6-{2-[3-(3,7-dimethylocta-2,6-dien-1-yl)-5,7-dihydroxy-6-(4-hydroxy-3-methylbut-2-en-1-yl)-4-oxo-4H-chromen-2-yl]-5-hydroxyphenoxy}-3,4,5-trihydroxyoxane-2-carboxylic acid
2-(2,4-dihydroxyphenyl)-3-(3,7-dimethylocta-2,6-dien-1-yl)-5,7-dihydroxy-6-(4-hydroxy-3-methylbut-2-en-1-yl)-4H-chromen-4-one = 6-{[2-(2,4-dihydroxyphenyl)-3-(3,7-dimethylocta-2,6-dien-1-yl)-5-hydroxy-6-(4-hydroxy-3-methylbut-2-en-1-yl)-4-oxo-4H-chromen-7-yl]oxy}-3,4,5-trihydroxyoxane-2-carboxylic acid
2-(2,4-dihydroxyphenyl)-3-(3,7-dimethylocta-2,6-dien-1-yl)-5,7-dihydroxy-6-(4-hydroxy-3-methylbut-2-en-1-yl)-4H-chromen-4-one = 6-{[2-(2,4-dihydroxyphenyl)-3-(3,7-dimethylocta-2,6-dien-1-yl)-7-hydroxy-6-(4-hydroxy-3-methylbut-2-en-1-yl)-4-oxo-4H-chromen-5-yl]oxy}-3,4,5-trihydroxyoxane-2-carboxylic acid
2-(2,4-dihydroxyphenyl)-3-(3,7-dimethylocta-2,6-dien-1-yl)-5,7-dihydroxy-6-(4-hydroxy-3-methylbut-2-en-1-yl)-4H-chromen-4-one = ({4-[2-(2,4-dihydroxyphenyl)-3-(3,7-dimethylocta-2,6-dien-1-yl)-5,7-dihydroxy-4-oxo-4H-chromen-6-yl]-2-methylbut-2-en-1-yl}oxy)sulfonic acid
2-(2,4-dihydroxyphenyl)-5,7-dihydroxy-3-(4-hydroxy-3,7-dimethylocta-2,6-dien-1-yl)-6-(3-methylbut-2-en-1-yl)-4H-chromen-4-one = 6-{4-[5,7-dihydroxy-3-(4-hydroxy-3,7-dimethylocta-2,6-dien-1-yl)-6-(3-methylbut-2-en-1-yl)-4-oxo-4H-chromen-2-yl]-3-hydroxyphenoxy}-3,4,5-trihydroxyoxane-2-carboxylic acid
2-(2,4-dihydroxyphenyl)-5,7-dihydroxy-3-(4-hydroxy-3,7-dimethylocta-2,6-dien-1-yl)-6-(3-methylbut-2-en-1-yl)-4H-chromen-4-one = 6-{2-[5,7-dihydroxy-3-(4-hydroxy-3,7-dimethylocta-2,6-dien-1-yl)-6-(3-methylbut-2-en-1-yl)-4-oxo-4H-chromen-2-yl]-5-hydroxyphenoxy}-3,4,5-trihydroxyoxane-2-carboxylic acid
2-(2,4-dihydroxyphenyl)-5,7-dihydroxy-3-(4-hydroxy-3,7-dimethylocta-2,6-dien-1-yl)-6-(3-methylbut-2-en-1-yl)-4H-chromen-4-one = 6-{[2-(2,4-dihydroxyphenyl)-5-hydroxy-3-(4-hydroxy-3,7-dimethylocta-2,6-dien-1-yl)-6-(3-methylbut-2-en-1-yl)-4-oxo-4H-chromen-7-yl]oxy}-3,4,5-trihydroxyoxane-2-carboxylic acid
2-(2,4-dihydroxyphenyl)-5,7-dihydroxy-3-(4-hydroxy-3,7-dimethylocta-2,6-dien-1-yl)-6-(3-methylbut-2-en-1-yl)-4H-chromen-4-one = 6-{[2-(2,4-dihydroxyphenyl)-7-hydroxy-3-(4-hydroxy-3,7-dimethylocta-2,6-dien-1-yl)-6-(3-methylbut-2-en-1-yl)-4-oxo-4H-chromen-5-yl]oxy}-3,4,5-trihydroxyoxane-2-carboxylic acid
2-(2,4-dihydroxyphenyl)-5,7-dihydroxy-3-(4-hydroxy-3,7-dimethylocta-2,6-dien-1-yl)-6-(3-methylbut-2-en-1-yl)-4H-chromen-4-one = ({1-[2-(2,4-dihydroxyphenyl)-5,7-dihydroxy-6-(3-methylbut-2-en-1-yl)-4-oxo-4H-chromen-3-yl]-3,7-dimethylocta-2,6-dien-4-yl}oxy)sulfonic acid
2-(2,4-dihydroxyphenyl)-5,7-dihydroxy-3-[4-hydroxy-3-(4-methylpent-3-en-1-yl)but-2-en-1-yl]-6-(3-methylbut-2-en-1-yl)-4H-chromen-4-one = 6-(4-{5,7-dihydroxy-3-[(2Z)-4-hydroxy-3-(4-methylpent-3-en-1-yl)but-2-en-1-yl]-6-(3-methylbut-2-en-1-yl)-4-oxo-4H-chromen-2-yl}-3-hydroxyphenoxy)-3,4,5-trihydroxyoxane-2-carboxylic acid
2-(2,4-dihydroxyphenyl)-5,7-dihydroxy-3-[4-hydroxy-3-(4-methylpent-3-en-1-yl)but-2-en-1-yl]-6-(3-methylbut-2-en-1-yl)-4H-chromen-4-one = 6-(2-{5,7-dihydroxy-3-[(2Z)-4-hydroxy-3-(4-methylpent-3-en-1-yl)but-2-en-1-yl]-6-(3-methylbut-2-en-1-yl)-4-oxo-4H-chromen-2-yl}-5-hydroxyphenoxy)-3,4,5-trihydroxyoxane-2-carboxylic acid
2-(2,4-dihydroxyphenyl)-5,7-dihydroxy-3-[4-hydroxy-3-(4-methylpent-3-en-1-yl)but-2-en-1-yl]-6-(3-methylbut-2-en-1-yl)-4H-chromen-4-one = 6-{[2-(2,4-dihydroxyphenyl)-5-hydroxy-3-[4-hydroxy-3-(4-methylpent-3-en-1-yl)but-2-en-1-yl]-6-(3-methylbut-2-en-1-yl)-4-oxo-4H-chromen-7-yl]oxy}-3,4,5-trihydroxyoxane-2-carboxylic acid
2-(2,4-dihydroxyphenyl)-5,7-dihydroxy-3-[4-hydroxy-3-(4-methylpent-3-en-1-yl)but-2-en-1-yl]-6-(3-methylbut-2-en-1-yl)-4H-chromen-4-one = 6-{[2-(2,4-dihydroxyphenyl)-7-hydroxy-3-[(2Z)-4-hydroxy-3-(4-methylpent-3-en-1-yl)but-2-en-1-yl]-6-(3-methylbut-2-en-1-yl)-4-oxo-4H-chromen-5-yl]oxy}-3,4,5-trihydroxyoxane-2-carboxylic acid
2-(2,4-dihydroxyphenyl)-5,7-dihydroxy-3-[4-hydroxy-3-(4-methylpent-3-en-1-yl)but-2-en-1-yl]-6-(3-methylbut-2-en-1-yl)-4H-chromen-4-one = [(2-{2-[2-(2,4-dihydroxyphenyl)-5,7-dihydroxy-6-(3-methylbut-2-en-1-yl)-4-oxo-4H-chromen-3-yl]ethylidene}-6-methylhept-5-en-1-yl)oxy]sulfonic acid
2-(2,4-dihydroxyphenyl)-5,7-dihydroxy-3-(8-hydroxy-3,7-dimethylocta-2,6-dien-1-yl)-6-(3-methylbut-2-en-1-yl)-4H-chromen-4-one = 6-{4-[5,7-dihydroxy-3-(8-hydroxy-3,7-dimethylocta-2,6-dien-1-yl)-6-(3-methylbut-2-en-1-yl)-4-oxo-4H-chromen-2-yl]-3-hydroxyphenoxy}-3,4,5-trihydroxyoxane-2-carboxylic acid
2-(2,4-dihydroxyphenyl)-5,7-dihydroxy-3-(8-hydroxy-3,7-dimethylocta-2,6-dien-1-yl)-6-(3-methylbut-2-en-1-yl)-4H-chromen-4-one = 6-{2-[5,7-dihydroxy-3-(8-hydroxy-3,7-dimethylocta-2,6-dien-1-yl)-6-(3-methylbut-2-en-1-yl)-4-oxo-4H-chromen-2-yl]-5-hydroxyphenoxy}-3,4,5-trihydroxyoxane-2-carboxylic acid
2-(2,4-dihydroxyphenyl)-5,7-dihydroxy-3-(8-hydroxy-3,7-dimethylocta-2,6-dien-1-yl)-6-(3-methylbut-2-en-1-yl)-4H-chromen-4-one = 6-{[2-(2,4-dihydroxyphenyl)-5-hydroxy-3-(8-hydroxy-3,7-dimethylocta-2,6-dien-1-yl)-6-(3-methylbut-2-en-1-yl)-4-oxo-4H-chromen-7-yl]oxy}-3,4,5-trihydroxyoxane-2-carboxylic acid
2-(2,4-dihydroxyphenyl)-5,7-dihydroxy-3-(8-hydroxy-3,7-dimethylocta-2,6-dien-1-yl)-6-(3-methylbut-2-en-1-yl)-4H-chromen-4-one = 6-{[2-(2,4-dihydroxyphenyl)-7-hydroxy-3-(8-hydroxy-3,7-dimethylocta-2,6-dien-1-yl)-6-(3-methylbut-2-en-1-yl)-4-oxo-4H-chromen-5-yl]oxy}-3,4,5-trihydroxyoxane-2-carboxylic acid
2-(2,4-dihydroxyphenyl)-5,7-dihydroxy-3-(8-hydroxy-3,7-dimethylocta-2,6-dien-1-yl)-6-(3-methylbut-2-en-1-yl)-4H-chromen-4-one = ({8-[2-(2,4-dihydroxyphenyl)-5,7-dihydroxy-6-(3-methylbut-2-en-1-yl)-4-oxo-4H-chromen-3-yl]-2,6-dimethylocta-2,6-dien-1-yl}oxy)sulfonic acid
2-(2,4-dihydroxyphenyl)-5,7-dihydroxy-3-[(6E)-8-hydroxy-3,7-dimethylocta-2,6-dien-1-yl]-6-(3-methylbut-2-en-1-yl)-4H-chromen-4-one = 6-(4-{5,7-dihydroxy-3-[(6E)-8-hydroxy-3,7-dimethylocta-2,6-dien-1-yl]-6-(3-methylbut-2-en-1-yl)-4-oxo-4H-chromen-2-yl}-3-hydroxyphenoxy)-3,4,5-trihydroxyoxane-2-carboxylic acid
2-(2,4-dihydroxyphenyl)-5,7-dihydroxy-3-[(6E)-8-hydroxy-3,7-dimethylocta-2,6-dien-1-yl]-6-(3-methylbut-2-en-1-yl)-4H-chromen-4-one = 6-(2-{5,7-dihydroxy-3-[(6E)-8-hydroxy-3,7-dimethylocta-2,6-dien-1-yl]-6-(3-methylbut-2-en-1-yl)-4-oxo-4H-chromen-2-yl}-5-hydroxyphenoxy)-3,4,5-trihydroxyoxane-2-carboxylic acid
2-(2,4-dihydroxyphenyl)-5,7-dihydroxy-3-[(6E)-8-hydroxy-3,7-dimethylocta-2,6-dien-1-yl]-6-(3-methylbut-2-en-1-yl)-4H-chromen-4-one = 6-{[2-(2,4-dihydroxyphenyl)-5-hydroxy-3-[(6E)-8-hydroxy-3,7-dimethylocta-2,6-dien-1-yl]-6-(3-methylbut-2-en-1-yl)-4-oxo-4H-chromen-7-yl]oxy}-3,4,5-trihydroxyoxane-2-carboxylic acid
2-(2,4-dihydroxyphenyl)-5,7-dihydroxy-3-[(6E)-8-hydroxy-3,7-dimethylocta-2,6-dien-1-yl]-6-(3-methylbut-2-en-1-yl)-4H-chromen-4-one = 6-{[2-(2,4-dihydroxyphenyl)-7-hydroxy-3-[(6E)-8-hydroxy-3,7-dimethylocta-2,6-dien-1-yl]-6-(3-methylbut-2-en-1-yl)-4-oxo-4H-chromen-5-yl]oxy}-3,4,5-trihydroxyoxane-2-carboxylic acid
2-(2,4-dihydroxyphenyl)-5,7-dihydroxy-3-[(6E)-8-hydroxy-3,7-dimethylocta-2,6-dien-1-yl]-6-(3-methylbut-2-en-1-yl)-4H-chromen-4-one = {[(2E)-8-[2-(2,4-dihydroxyphenyl)-5,7-dihydroxy-6-(3-methylbut-2-en-1-yl)-4-oxo-4H-chromen-3-yl]-2,6-dimethylocta-2,6-dien-1-yl]oxy}sulfonic acid
2-(2,4-dihydroxyphenyl)-5,7-dihydroxy-3-(5-hydroxy-3,7-dimethylocta-2,6-dien-1-yl)-6-(3-methylbut-2-en-1-yl)-4H-chromen-4-one = 6-{4-[5,7-dihydroxy-3-(5-hydroxy-3,7-dimethylocta-2,6-dien-1-yl)-6-(3-methylbut-2-en-1-yl)-4-oxo-4H-chromen-2-yl]-3-hydroxyphenoxy}-3,4,5-trihydroxyoxane-2-carboxylic acid
2-(2,4-dihydroxyphenyl)-5,7-dihydroxy-3-(5-hydroxy-3,7-dimethylocta-2,6-dien-1-yl)-6-(3-methylbut-2-en-1-yl)-4H-chromen-4-one = 6-{2-[5,7-dihydroxy-3-(5-hydroxy-3,7-dimethylocta-2,6-dien-1-yl)-6-(3-methylbut-2-en-1-yl)-4-oxo-4H-chromen-2-yl]-5-hydroxyphenoxy}-3,4,5-trihydroxyoxane-2-carboxylic acid
2-(2,4-dihydroxyphenyl)-5,7-dihydroxy-3-(5-hydroxy-3,7-dimethylocta-2,6-dien-1-yl)-6-(3-methylbut-2-en-1-yl)-4H-chromen-4-one = 6-{[2-(2,4-dihydroxyphenyl)-5-hydroxy-3-(5-hydroxy-3,7-dimethylocta-2,6-dien-1-yl)-6-(3-methylbut-2-en-1-yl)-4-oxo-4H-chromen-7-yl]oxy}-3,4,5-trihydroxyoxane-2-carboxylic acid
2-(2,4-dihydroxyphenyl)-5,7-dihydroxy-3-(5-hydroxy-3,7-dimethylocta-2,6-dien-1-yl)-6-(3-methylbut-2-en-1-yl)-4H-chromen-4-one = 6-{[2-(2,4-dihydroxyphenyl)-7-hydroxy-3-(5-hydroxy-3,7-dimethylocta-2,6-dien-1-yl)-6-(3-methylbut-2-en-1-yl)-4-oxo-4H-chromen-5-yl]oxy}-3,4,5-trihydroxyoxane-2-carboxylic acid
2-(2,4-dihydroxyphenyl)-5,7-dihydroxy-3-(5-hydroxy-3,7-dimethylocta-2,6-dien-1-yl)-6-(3-methylbut-2-en-1-yl)-4H-chromen-4-one = ({8-[2-(2,4-dihydroxyphenyl)-5,7-dihydroxy-6-(3-methylbut-2-en-1-yl)-4-oxo-4H-chromen-3-yl]-2,6-dimethylocta-2,6-dien-4-yl}oxy)sulfonic acid
2-(2,4-dihydroxyphenyl)-3-(3,7-dimethylocta-2,6-dien-1-yl)-6-[(3,3-dimethyloxiran-2-yl)methyl]-5,7-dihydroxy-4H-chromen-4-one = 6-{4-[3-(3,7-dimethylocta-2,6-dien-1-yl)-6-[(3,3-dimethyloxiran-2-yl)methyl]-5,7-dihydroxy-4-oxo-4H-chromen-2-yl]-3-hydroxyphenoxy}-3,4,5-trihydroxyoxane-2-carboxylic acid
2-(2,4-dihydroxyphenyl)-3-(3,7-dimethylocta-2,6-dien-1-yl)-6-[(3,3-dimethyloxiran-2-yl)methyl]-5,7-dihydroxy-4H-chromen-4-one = 6-{2-[3-(3,7-dimethylocta-2,6-dien-1-yl)-6-[(3,3-dimethyloxiran-2-yl)methyl]-5,7-dihydroxy-4-oxo-4H-chromen-2-yl]-5-hydroxyphenoxy}-3,4,5-trihydroxyoxane-2-carboxylic acid
2-(2,4-dihydroxyphenyl)-3-(3,7-dimethylocta-2,6-dien-1-yl)-6-[(3,3-dimethyloxiran-2-yl)methyl]-5,7-dihydroxy-4H-chromen-4-one = 6-{[2-(2,4-dihydroxyphenyl)-3-(3,7-dimethylocta-2,6-dien-1-yl)-6-[(3,3-dimethyloxiran-2-yl)methyl]-5-hydroxy-4-oxo-4H-chromen-7-yl]oxy}-3,4,5-trihydroxyoxane-2-carboxylic acid
2-(2,4-dihydroxyphenyl)-3-(3,7-dimethylocta-2,6-dien-1-yl)-6-[(3,3-dimethyloxiran-2-yl)methyl]-5,7-dihydroxy-4H-chromen-4-one = 6-{[2-(2,4-dihydroxyphenyl)-3-(3,7-dimethylocta-2,6-dien-1-yl)-6-[(3,3-dimethyloxiran-2-yl)methyl]-7-hydroxy-4-oxo-4H-chromen-5-yl]oxy}-3,4,5-trihydroxyoxane-2-carboxylic acid
2-(2,4-dihydroxyphenyl)-5,7-dihydroxy-3-{[3-methyl-3-(4-methylpent-3-en-1-yl)oxiran-2-yl]methyl}-6-(3-methylbut-2-en-1-yl)-4H-chromen-4-one = 6-[4-(5,7-dihydroxy-3-{[3-methyl-3-(4-methylpent-3-en-1-yl)oxiran-2-yl]methyl}-6-(3-methylbut-2-en-1-yl)-4-oxo-4H-chromen-2-yl)-3-hydroxyphenoxy]-3,4,5-trihydroxyoxane-2-carboxylic acid
2-(2,4-dihydroxyphenyl)-5,7-dihydroxy-3-{[3-methyl-3-(4-methylpent-3-en-1-yl)oxiran-2-yl]methyl}-6-(3-methylbut-2-en-1-yl)-4H-chromen-4-one = 6-[2-(5,7-dihydroxy-3-{[3-methyl-3-(4-methylpent-3-en-1-yl)oxiran-2-yl]methyl}-6-(3-methylbut-2-en-1-yl)-4-oxo-4H-chromen-2-yl)-5-hydroxyphenoxy]-3,4,5-trihydroxyoxane-2-carboxylic acid
2-(2,4-dihydroxyphenyl)-5,7-dihydroxy-3-{[3-methyl-3-(4-methylpent-3-en-1-yl)oxiran-2-yl]methyl}-6-(3-methylbut-2-en-1-yl)-4H-chromen-4-one = 6-{[2-(2,4-dihydroxyphenyl)-5-hydroxy-3-{[3-methyl-3-(4-methylpent-3-en-1-yl)oxiran-2-yl]methyl}-6-(3-methylbut-2-en-1-yl)-4-oxo-4H-chromen-7-yl]oxy}-3,4,5-trihydroxyoxane-2-carboxylic acid
2-(2,4-dihydroxyphenyl)-5,7-dihydroxy-3-{[3-methyl-3-(4-methylpent-3-en-1-yl)oxiran-2-yl]methyl}-6-(3-methylbut-2-en-1-yl)-4H-chromen-4-one = 6-{[2-(2,4-dihydroxyphenyl)-7-hydroxy-3-{[3-methyl-3-(4-methylpent-3-en-1-yl)oxiran-2-yl]methyl}-6-(3-methylbut-2-en-1-yl)-4-oxo-4H-chromen-5-yl]oxy}-3,4,5-trihydroxyoxane-2-carboxylic acid
2-(2,4-dihydroxyphenyl)-3-[5-(3,3-dimethyloxiran-2-yl)-3-methylpent-2-en-1-yl]-5,7-dihydroxy-6-(3-methylbut-2-en-1-yl)-4H-chromen-4-one = 6-(4-{3-[5-(3,3-dimethyloxiran-2-yl)-3-methylpent-2-en-1-yl]-5,7-dihydroxy-6-(3-methylbut-2-en-1-yl)-4-oxo-4H-chromen-2-yl}-3-hydroxyphenoxy)-3,4,5-trihydroxyoxane-2-carboxylic acid
2-(2,4-dihydroxyphenyl)-3-[5-(3,3-dimethyloxiran-2-yl)-3-methylpent-2-en-1-yl]-5,7-dihydroxy-6-(3-methylbut-2-en-1-yl)-4H-chromen-4-one = 6-(2-{3-[5-(3,3-dimethyloxiran-2-yl)-3-methylpent-2-en-1-yl]-5,7-dihydroxy-6-(3-methylbut-2-en-1-yl)-4-oxo-4H-chromen-2-yl}-5-hydroxyphenoxy)-3,4,5-trihydroxyoxane-2-carboxylic acid
2-(2,4-dihydroxyphenyl)-3-[5-(3,3-dimethyloxiran-2-yl)-3-methylpent-2-en-1-yl]-5,7-dihydroxy-6-(3-methylbut-2-en-1-yl)-4H-chromen-4-one = 6-{[2-(2,4-dihydroxyphenyl)-3-[5-(3,3-dimethyloxiran-2-yl)-3-methylpent-2-en-1-yl]-5-hydroxy-6-(3-methylbut-2-en-1-yl)-4-oxo-4H-chromen-7-yl]oxy}-3,4,5-trihydroxyoxane-2-carboxylic acid
2-(2,4-dihydroxyphenyl)-3-[5-(3,3-dimethyloxiran-2-yl)-3-methylpent-2-en-1-yl]-5,7-dihydroxy-6-(3-methylbut-2-en-1-yl)-4H-chromen-4-one = 6-{[2-(2,4-dihydroxyphenyl)-3-[5-(3,3-dimethyloxiran-2-yl)-3-methylpent-2-en-1-yl]-7-hydroxy-6-(3-methylbut-2-en-1-yl)-4-oxo-4H-chromen-5-yl]oxy}-3,4,5-trihydroxyoxane-2-carboxylic acid
3-(3,7-dimethylocta-2,6-dien-1-yl)-5,7-dihydroxy-6-(3-methylbut-2-en-1-yl)-2-(2,4,5-trihydroxyphenyl)-4H-chromen-4-one = 6-{5-[3-(3,7-dimethylocta-2,6-dien-1-yl)-5,7-dihydroxy-6-(3-methylbut-2-en-1-yl)-4-oxo-4H-chromen-2-yl]-2,4-dihydroxyphenoxy}-3,4,5-trihydroxyoxane-2-carboxylic acid
3-(3,7-dimethylocta-2,6-dien-1-yl)-5,7-dihydroxy-6-(3-methylbut-2-en-1-yl)-2-(2,4,5-trihydroxyphenyl)-4H-chromen-4-one = 6-{4-[3-(3,7-dimethylocta-2,6-dien-1-yl)-5,7-dihydroxy-6-(3-methylbut-2-en-1-yl)-4-oxo-4H-chromen-2-yl]-2,5-dihydroxyphenoxy}-3,4,5-trihydroxyoxane-2-carboxylic acid
3-(3,7-dimethylocta-2,6-dien-1-yl)-5,7-dihydroxy-6-(3-methylbut-2-en-1-yl)-2-(2,4,5-trihydroxyphenyl)-4H-chromen-4-one = 6-{2-[3-(3,7-dimethylocta-2,6-dien-1-yl)-5,7-dihydroxy-6-(3-methylbut-2-en-1-yl)-4-oxo-4H-chromen-2-yl]-4,5-dihydroxyphenoxy}-3,4,5-trihydroxyoxane-2-carboxylic acid
3-(3,7-dimethylocta-2,6-dien-1-yl)-5,7-dihydroxy-6-(3-methylbut-2-en-1-yl)-2-(2,4,5-trihydroxyphenyl)-4H-chromen-4-one = 6-{[3-(3,7-dimethylocta-2,6-dien-1-yl)-5-hydroxy-6-(3-methylbut-2-en-1-yl)-4-oxo-2-(2,4,5-trihydroxyphenyl)-4H-chromen-7-yl]oxy}-3,4,5-trihydroxyoxane-2-carboxylic acid
3-(3,7-dimethylocta-2,6-dien-1-yl)-5,7-dihydroxy-6-(3-methylbut-2-en-1-yl)-2-(2,4,5-trihydroxyphenyl)-4H-chromen-4-one = 6-{[3-(3,7-dimethylocta-2,6-dien-1-yl)-7-hydroxy-6-(3-methylbut-2-en-1-yl)-4-oxo-2-(2,4,5-trihydroxyphenyl)-4H-chromen-5-yl]oxy}-3,4,5-trihydroxyoxane-2-carboxylic acid
3-(3,7-dimethylocta-2,6-dien-1-yl)-5,7-dihydroxy-6-(3-methylbut-2-en-1-yl)-2-(2,4,5-trihydroxyphenyl)-4H-chromen-4-one = 2-(2,4-dihydroxy-5-methoxyphenyl)-3-(3,7-dimethylocta-2,6-dien-1-yl)-5,7-dihydroxy-6-(3-methylbut-2-en-1-yl)-4H-chromen-4-one
2-(2,4-dihydroxyphenyl)-3-(3,7-dimethylocta-2,6-dien-1-yl)-5,7-dihydroxy-6-(3-methylbut-2-en-1-yl)-3,4-dihydro-2H-1-benzopyran-4-one = 6-{4-[3-(3,7-dimethylocta-2,6-dien-1-yl)-5,7-dihydroxy-6-(3-methylbut-2-en-1-yl)-4-oxo-3,4-dihydro-2H-1-benzopyran-2-yl]-3-hydroxyphenoxy}-3,4,5-trihydroxyoxane-2-carboxylic acid
2-(2,4-dihydroxyphenyl)-3-(3,7-dimethylocta-2,6-dien-1-yl)-5,7-dihydroxy-6-(3-methylbut-2-en-1-yl)-3,4-dihydro-2H-1-benzopyran-4-one = 6-{2-[3-(3,7-dimethylocta-2,6-dien-1-yl)-5,7-dihydroxy-6-(3-methylbut-2-en-1-yl)-4-oxo-3,4-dihydro-2H-1-benzopyran-2-yl]-5-hydroxyphenoxy}-3,4,5-trihydroxyoxane-2-carboxylic acid